rno-miR-34c-5p
Rattus norvegicus, miRTarBase

Content: experimentally tested microRNA to target interactions; genes are those of the organism named

Repressed targets with strong evidence (3):
- Sipa1 (signal-induced proliferation-associated 1): Luciferase reporter assay, qRT-PCR; PMID 22859947
- Atg4b (autophagy related 4B, cysteine peptidase): Luciferase reporter assay, Western blotting (site GCAUUCUCCACUCGACACUGCCA); PMID 35646533
- p53-ps (Wistar clone pR53P1 p53 pseudogene): Microarray, qRT-PCR, Western blot; PMID 21176238
